ORA47 regulon
Arabidopsis thaliana, ATRM (Arabidopsis Transcriptional Regulatory Map)

Regulator gene: AT1G74930, Integrase-type DNA-binding superfamily protein

Activated targets (1):
- LOX3 (AT1G17420), lipoxygenase 3: PMID 20140232
